Myofibrillar Myopathy
Organism: Homo sapiens
Source: DisGeNet, disease

Members (5):
- BAG3, DES, KY, LDB3, PYROXD1